A biochemical reaction

## Equation
trans,trans-Farnesyl diphosphate <=> delta-Guaiene + Diphosphate

## Compounds
* Diphosphate (C00013, H4P2O7)
* trans,trans-Farnesyl diphosphate (C00448, C15H28O7P2)
* delta-Guaiene (C20174, C15H24)

## Substrate-product pairs
* trans,trans-Farnesyl diphosphate / delta-Guaiene (RC02698)

This reaction is (2E,6E)-farnesyl-diphosphate diphosphate-lyase (cyclizing, delta-guaiene-forming).
KEGG reaction R09893

## Enzymes
* delta-guaiene synthase (EC 4.2.3.93)

## Cross-references
* RHEA: 31834
